Organism: Homo sapiens

Ligands in cell-cell communication lists:
Cyclic GMP: listed by MEBOCOST; metabolite enzyme

Receptor: PDE3A
Protein name: cGMP-inhibited 3',5'-cyclic phosphodiesterase 3A